MNXR147849: oleoyl-[acyl-carrier-protein] hydrolase

Reaction: (9Z)-octadecenoate + Acyl-carrier protein = Oleoyl-[acyl-carrier protein] + H2O
Not balanced or not checked.
EC numbers: 3.1.2.14 (oleoyl-[acyl-carrier-protein] hydrolase)

The same reaction in each source database:
- KEGG R02814 (oleoyl-[acyl-carrier-protein] hydrolase): Oleoyl-[acyl-carrier protein] + H2O <=> Acyl-carrier protein + (9Z)-Octadecenoic acid
